Pathway figure: Dynamic and cell-specific transport networks for intracellular copper ions
Paper: Dynamic and cell-specific transport networks for intracellular copper ions. Svetlana Lutsenko. J Cell Sci. 2021 Nov 1;134(21):jcs240523. PMC8627558, F2
Automatic matches of the figure's words to Homo sapiens gene names (unchecked): ATP7A, ATOX1, ATP7B

Caption: Cu-mediated regulation of the distribution of Cu transporters between cellular compartments. The amount of Cu taken into cells depends on the abundance of CTR1 at the plasma membrane. Excess Cu stimulates the clathrin- and dynamin-dependent endocytosis of CTR1. Atox1 removes Cu from the cytosolic-binding sites on CTR1 and also transfers Cu to the regulatory metal-binding sites on the ATP-driven Cu transporters ATP7A and ATP7B. From the recycling endosomes, CTR1 either returns to the plasma membrane with the assistance of retromer or moves to endo-lysosomes, where it interacts with the low-affinity Cu transporter CTR2 and regulates Cu release to the cytosol. Cu levels in the cytosol are maintained by the ATP-driven Cu transporters ATP7A and ATP7B. These transporters are typically targeted to sub-compartments of TGN but can also be found in endosomes and specialized compartments such as melanosomes. They transfer Cu from the cytosol to the TGN lumen to activate the Cu-dependent enzymes within the secretory pathway. When cytosolic Cu is high, ATP7A and ATP7B leave the TGN to facilitate Cu export (see for details). Whether ATP7B and CTR2 move Cu in opposite direction in the same vesicular compartment is unclear.
